Organism: Jannaschia sp. (strain CCS1)

Member: Anhydro-N-acetylmuramic acid kinase 1, gene anmK1 (Jann_1793), UniProt Q28RF2, EC 2.7.1.170
  1,6-anhydro-N-acetyl-beta-muramate + ATP + H2O = N-acetyl-D-muramate 6-phosphate + ADP + H(+) [RHEA:24952]
  Evidence for the pathway: by sequence model
Member: Anhydro-N-acetylmuramic acid kinase 2, gene anmK2 (Jann_3809), UniProt Q28KN6, EC 2.7.1.170
  1,6-anhydro-N-acetyl-beta-muramate + ATP + H2O = N-acetyl-D-muramate 6-phosphate + ADP + H(+) [RHEA:24952]
  Function: Catalyzes the specific phosphorylation of 1,6-anhydro-N-acetylmuramic acid (anhMurNAc) with the simultaneous cleavage of the 1,6-anhydro ring, generating MurNAc-6-P. Is required for the utilization of anhMurNAc either imported from the medium or derived from its own cell wall murein, and thus plays a role in cell wall recycling.
  Evidence for the pathway: by sequence model
Member: N-acetylmuramic acid 6-phosphate etherase, gene murQ (Jann_3803), UniProt Q28KP2, EC 4.2.1.126
  N-acetyl-D-muramate 6-phosphate + H2O = N-acetyl-D-glucosamine 6-phosphate + (R)-lactate [RHEA:26410]
  Function: Specifically catalyzes the cleavage of the D-lactyl ether substituent of MurNAc 6-phosphate, producing GlcNAc 6-phosphate and D-lactate. Together with AnmK, is also required for the utilization of anhydro-N-acetylmuramic acid (anhMurNAc) either imported from the medium or derived from its own cell wall murein, and thus plays a role in cell wall recycling.
  Evidence for the pathway: by sequence model

Pathway: peptidoglycan recycling (cell wall biogenesis) in Jannaschia sp. (strain CCS1).
